SBML model, repository luiz-ladeira/reactome_to_celldesigner_converter: Insulin processing (part 1 of 2)

Publication: PMID 16714477, PMID 11815450, PMID 16549443, PMID 9631292, PMID 11815463
Annotated as: Reactome R-HSA-264876, GO:0030070

Generation of insulin containing secretory granules from newly synthesized proinsulin in the lumen of the endoplasmic reticulum (ER) involves formation of proinsulin intramolecular disulfide bonds, formation of proinsulin zinc calcium complexes, proteolytic cleavage of proinsulin to yield insulin and C peptide, and translocation of the granules across the cytosol to the plasma membrane (Dodson and Steiner 1998).Transcription of the human insulin gene INS is annotated as part of the pathway “Regulation of gene expression in beta cells” (see reaction R-HSA-211289). The preproinsulin mRNA is translated by ribosomes at the rough endoplasmic reticulum (ER) and the preproinsulin enters the secretion pathway by virtue of its signal peptide, which is co-translationally cleaved to yield proinsulin.In the process annotated here, within the ER, three intramolecular disulfide bonds form in proinsulin, mediated by P4HD (PDI1A) and ERO1B proteins. Correctly folded, disulfide-bonded proinsulin then moves via vesicles from the ER to the Golgi Complex where it forms complexes with zinc and calcium.Proinsulin zinc calcium complexes bud in vesicles from the trans Golgi to form immature secretory vesicles (secretory granules) in the cytosol. Within the immature granules, endoproteases PCKS1 and PCKS2 (Prohormone Convertases 1 and 2) cleave proinsulin at two sites and CPE (Carboxypeptidase E) removes additional amino acid residues to yield the cystine bonded A and B chains of mature insulin and the C peptide, which will be secreted with the insulin. The insulin zinc calcium complexes form insoluble crystals within the granule.The insulin containing secretory granules are then translocated across the cytosol to the inner surface of the plasma membrane. Translocation occurs initially by attachment of the granules to Kinesin 1, which motors along microtubules, and then by attachment to Myosin Va, which motors along the microfilaments of the cortical actin network.A pancreatic beta cell contains about 10,000 insulin granules of which about 1,000 are docked at the plasma membrane and 50 are readily releasable in immediate response to stimulation by glucose or other secretogogues. Docking is due to interaction between the Exocyst proteins EXOC3 on the granule membrane and EXOC4 on the plasma membrane. Exocytosis is accomplished by interaction between SNARE type proteins Syntaxin 1A and Syntaxin 4 on the plasma membrane and Synaptobrevin 2/VAMP2 on the granule membrane. Exocytosis is a calcium dependent process due to interaction of the calcium binding membrane protein Synaptotagmin V/IX with the SNARE type proteins.

Compartments: secretory granule lumen GO:0034774; endoplasmic reticulum lumen GO:0005788; secretory granule membrane GO:0030667; Golgi lumen GO:0005796; cytosol GO:0005829; Golgi membrane GO:0000139; plasma membrane GO:0005886; Golgi-associated vesicle GO:0005798; COPII-coated ER to Golgi transport vesicle GO:0030134

Species
- 6x2xHC-INS(25-56):4xHC-INS(57-110):2xZn2+:1xCa2+ [secretory granule lumen] [secretory granule lumen]: symbol species_9023182; Reactome R-HSA-9023182; CHEBI:29105; CHEBI:29108. Derived from a Reactome Complex. Here is Reactomes nested structure for this complex: (2x29105, 12xP01308, 29108). Reactome uses a nested structure for complexes, which cannot be fully represented in SBML Level 3 Version 1 core
- 6xHC-INS(25-110) [endoplasmic reticulum lumen] [endoplasmic reticulum lumen]: symbol species_265075; Reactome R-HSA-265075; Reactome R-MMU-265075; Reactome R-RNO-265075; Reactome R-CFA-265075; Reactome R-BTA-265075; Reactome R-SSC-265075; Reactome R-DRE-265075; Reactome R-GGA-265075. Derived from a Reactome EntityWithAccessionedSequence. This is a protein
- O2 [endoplasmic reticulum lumen] [endoplasmic reticulum lumen]: symbol species_113534; CHEBI:15379; Reactome R-ALL-113534. Derived from a Reactome SimpleEntity. This is a small compound
- INS(57-89) [secretory granule lumen] [secretory granule lumen]: symbol species_9023172; Reactome R-HSA-9023172. Derived from a Reactome EntityWithAccessionedSequence. This is a protein
- EXOC3 [secretory granule membrane] [secretory granule membrane]: symbol species_2872286; Reactome R-HSA-2872286; Reactome R-MMU-2872286; Reactome R-RNO-2872286; Reactome R-CFA-2872286; Reactome R-BTA-2872286; Reactome R-GGA-2872286; Reactome R-DME-2872286; Reactome R-CEL-2872286. Derived from a Reactome EntityWithAccessionedSequence. This is a protein
- SLC30A5 [secretory granule membrane] [secretory granule membrane]: symbol species_437105; Reactome R-HSA-437105; Reactome R-MMU-437105; Reactome R-RNO-437105; Reactome R-CFA-437105; Reactome R-BTA-437105; Reactome R-SSC-437105; Reactome R-DRE-437105; Reactome R-XTR-437105. Derived from a Reactome EntityWithAccessionedSequence. This is a protein
- TMEM27 [secretory granule membrane] [secretory granule membrane]: symbol species_8932938; Reactome R-HSA-8932938. Derived from a Reactome EntityWithAccessionedSequence. This is a protein
- SLC30A8 [secretory granule membrane] [secretory granule membrane]: symbol species_437106; Reactome R-HSA-437106; Reactome R-MMU-437106; Reactome R-RNO-437106; Reactome R-CFA-437106; Reactome R-BTA-437106; Reactome R-SSC-437106; Reactome R-XTR-437106; Reactome R-GGA-437106. Derived from a Reactome EntityWithAccessionedSequence. This is a protein
- L-Lys [secretory granule lumen] [secretory granule lumen]: symbol species_9817769; CHEBI:32551; Reactome R-ALL-9817769. Derived from a Reactome SimpleEntity. This is a small compound
- 6xHC-INS(25-110) [Golgi lumen] [Golgi lumen]: symbol species_264890; Reactome R-HSA-264890; Reactome R-MMU-264890; Reactome R-RNO-264890; Reactome R-CFA-264890; Reactome R-BTA-264890; Reactome R-SSC-264890; Reactome R-DRE-264890; Reactome R-XTR-264890. Derived from a Reactome EntityWithAccessionedSequence. This is a protein
- HC53,56-P4HB [endoplasmic reticulum lumen] [endoplasmic reticulum lumen]: symbol species_3341287; Reactome R-HSA-3341287; Reactome R-MMU-3341287; Reactome R-RNO-3341287; Reactome R-CFA-3341287; Reactome R-BTA-3341287; Reactome R-SSC-3341287; Reactome R-DRE-3341287; Reactome R-XTR-3341287. Derived from a Reactome EntityWithAccessionedSequence. This is a protein
- CPE:Zn2+ [secretory granule membrane] [secretory granule membrane]: symbol species_9023198; Reactome R-HSA-9023198; CHEBI:29105. Derived from a Reactome Complex. Here is Reactomes nested structure for this complex: (29105, P16870). Reactome uses a nested structure for complexes, which cannot be fully represented in SBML Level 3 Version 1 core
- PC1:calcium cofactor [secretory granule lumen] [secretory granule lumen]: symbol species_378974; Reactome R-HSA-378974; CHEBI:29108; Reactome R-MMU-378974; Reactome R-RNO-378974; Reactome R-CFA-378974; Reactome R-BTA-378974; Reactome R-SSC-378974; Reactome R-DRE-378974. Derived from a Reactome Complex. Here is Reactomes nested structure for this complex: (29108, P29120). Reactome uses a nested structure for complexes, which cannot be fully represented in SBML Level 3 Version 1 core
- PCSK2 [secretory granule lumen] [secretory granule lumen]: symbol species_265156; Reactome R-HSA-265156. Derived from a Reactome EntityWithAccessionedSequence. This is a protein
- KIF5B-like proteins [cytosol] [cytosol]: symbol species_3878118; Reactome R-HSA-3878118. Derived from a Reactome CandidateSet. A list of entities, one or more of which might perform the given function This CandidateSet contains sequences identified by William Pearson's analysis of Reactome catalyst entities. Catalyst entity sequences were used to identify analagous sequences that shared overall homology and active site homology. Sequences in this Candidate set were identified in an April 24, 2012 analysis. Further candidates were identified by Ralf Stephan in a July 15, 2023 analysis.
- Zn2+ [secretory granule lumen] [secretory granule lumen]: symbol species_216785; CHEBI:29105; Reactome R-ALL-216785. Derived from a Reactome SimpleEntity. This is a small compound
- P4HB [endoplasmic reticulum lumen] [endoplasmic reticulum lumen]: symbol species_174692; Reactome R-HSA-174692; Reactome R-MMU-174692; Reactome R-RNO-174692; Reactome R-CFA-174692; Reactome R-BTA-174692; Reactome R-SSC-174692; Reactome R-DRE-174692; Reactome R-XTR-174692. Derived from a Reactome EntityWithAccessionedSequence. This is a protein
- 6xInsulin:2xZn2+:Ca2+ (docked granule) [secretory granule lumen] [secretory granule lumen]: symbol species_386977; Reactome R-HSA-386977; CHEBI:29105; CHEBI:29108. Derived from a Reactome Complex. Here is Reactomes nested structure for this complex: (2x29105, 12xP01308, 29108). Reactome uses a nested structure for complexes, which cannot be fully represented in SBML Level 3 Version 1 core
- SLC30A5 dimer [Golgi membrane] [Golgi membrane]: symbol species_9817590; Reactome R-HSA-9817590; Reactome R-MMU-9817590; Reactome R-RNO-9817590; Reactome R-CFA-9817590; Reactome R-BTA-9817590; Reactome R-SSC-9817590; Reactome R-DRE-9817590; Reactome R-XTR-9817590. Derived from a Reactome Complex. Here is Reactomes nested structure for this complex: (2xQ8TAD4). Reactome uses a nested structure for complexes, which cannot be fully represented in SBML Level 3 Version 1 core
- 6xInsulin:2xZn2+:Ca2+ [secretory granule lumen] [secretory granule lumen]: symbol species_264931; Reactome R-HSA-264931; CHEBI:29105; CHEBI:29108. Derived from a Reactome Complex. Here is Reactomes nested structure for this complex: (2x29105, 12xP01308, 29108). Reactome uses a nested structure for complexes, which cannot be fully represented in SBML Level 3 Version 1 core
- EXOC1 [plasma membrane] [plasma membrane]: symbol species_2872284; Reactome R-HSA-2872284; Reactome R-MMU-2872284; Reactome R-RNO-2872284; Reactome R-CFA-2872284; Reactome R-BTA-2872284; Reactome R-GGA-2872284; Reactome R-DME-2872284; Reactome R-CEL-2872284. Derived from a Reactome EntityWithAccessionedSequence. This is a protein
- EXOC6 [plasma membrane] [plasma membrane]: symbol species_265041; Reactome R-HSA-265041; Reactome R-MMU-265041; Reactome R-RNO-265041; Reactome R-CFA-265041; Reactome R-BTA-265041; Reactome R-GGA-265041; Reactome R-DME-265041; Reactome R-CEL-265041. Derived from a Reactome EntityWithAccessionedSequence. This is a protein
- H2O [secretory granule lumen] [secretory granule lumen]: symbol species_351603; CHEBI:15377; Reactome R-ALL-351603. Derived from a Reactome SimpleEntity. This is a small compound
- Core SNARE Complex [plasma membrane] [plasma membrane]: symbol species_387383; Reactome R-HSA-387383. Derived from a Reactome Complex. Here is Reactomes nested structure for this complex: (P63027, Q16623). Reactome uses a nested structure for complexes, which cannot be fully represented in SBML Level 3 Version 1 core
- ERO1B [endoplasmic reticulum lumen] [endoplasmic reticulum lumen]: symbol species_4084704; Reactome R-HSA-4084704; Reactome R-MMU-4084704; Reactome R-RNO-4084704; Reactome R-CFA-4084704; Reactome R-BTA-4084704; Reactome R-SSC-4084704; Reactome R-XTR-4084704; Reactome R-GGA-4084704. Derived from a Reactome EntityWithAccessionedSequence. This is a protein
- H2O2 [endoplasmic reticulum lumen] [endoplasmic reticulum lumen]: symbol species_3341383; CHEBI:16240; Reactome R-ALL-3341383. Derived from a Reactome SimpleEntity. This is a small compound
- EXOC4 [plasma membrane] [plasma membrane]: symbol species_264989; Reactome R-HSA-264989; Reactome R-MMU-264989; Reactome R-RNO-264989; Reactome R-CFA-264989; Reactome R-BTA-264989; Reactome R-XTR-264989; Reactome R-GGA-264989; Reactome R-DME-264989. Derived from a Reactome EntityWithAccessionedSequence. This is a protein
- C Peptide [secretory granule lumen] [secretory granule lumen]: symbol species_265011; Reactome R-HSA-265011. Derived from a Reactome EntityWithAccessionedSequence. This is a protein
- EXOC7 [plasma membrane] [plasma membrane]: symbol species_2872288; Reactome R-HSA-2872288; Reactome R-MMU-2872288; Reactome R-RNO-2872288; Reactome R-CFA-2872288; Reactome R-BTA-2872288; Reactome R-GGA-2872288; Reactome R-DME-2872288; Reactome R-CEL-2872288. Derived from a Reactome EntityWithAccessionedSequence. This is a protein
- Zn2+ [Golgi lumen] [Golgi lumen]: symbol species_216667; CHEBI:29105; Reactome R-ALL-216667. Derived from a Reactome SimpleEntity. This is a small compound
- INS(25-110) [endoplasmic reticulum lumen] [endoplasmic reticulum lumen]: symbol species_264893; Reactome R-HSA-264893; Reactome R-MMU-264893; Reactome R-RNO-264893; Reactome R-CFA-264893; Reactome R-BTA-264893; Reactome R-SSC-264893; Reactome R-DRE-264893; Reactome R-GGA-264893. Derived from a Reactome EntityWithAccessionedSequence. This is a protein
- 6xProinsulin:2xZn2+:1xCa2+ [secretory granule lumen] [secretory granule lumen]: symbol species_265073; Reactome R-HSA-265073; CHEBI:29105; CHEBI:29108; Reactome R-MMU-265073; Reactome R-RNO-265073; Reactome R-CFA-265073; Reactome R-BTA-265073; Reactome R-SSC-265073. Derived from a Reactome Complex. Here is Reactomes nested structure for this complex: (2x29105, 6xP01308, 29108). Reactome uses a nested structure for complexes, which cannot be fully represented in SBML Level 3 Version 1 core
- Ca2+ [Golgi lumen] [Golgi lumen]: symbol species_167012; CHEBI:29108; Reactome R-ALL-167012. Derived from a Reactome SimpleEntity. This is a small compound
- L-Arg [secretory granule lumen] [secretory granule lumen]: symbol species_9817767; CHEBI:32682; Reactome R-ALL-9817767. Derived from a Reactome SimpleEntity. This is a small compound
- Zn2+ [cytosol] [cytosol]: symbol species_29426; CHEBI:29105; Reactome R-ALL-29426. Derived from a Reactome SimpleEntity. This is a small compound
- SLC30A8 dimer [Golgi membrane] [Golgi membrane]: symbol species_9817553; Reactome R-HSA-9817553; Reactome R-MMU-9817553; Reactome R-RNO-9817553; Reactome R-CFA-9817553; Reactome R-BTA-9817553; Reactome R-SSC-9817553; Reactome R-XTR-9817553; Reactome R-GGA-9817553. Derived from a Reactome Complex. Here is Reactomes nested structure for this complex: (2xQ8IWU4). Reactome uses a nested structure for complexes, which cannot be fully represented in SBML Level 3 Version 1 core
- MYO5A:MYRIP:RAB27A [cytosol] [cytosol]: symbol species_8931616; Reactome R-HSA-8931616; Reactome R-RNO-8931599. Derived from a Reactome Complex. Here is Reactomes nested structure for this complex: (P51159, Q9Y4I1, Q8NFW9). Reactome uses a nested structure for complexes, which cannot be fully represented in SBML Level 3 Version 1 core
- 6x2xHC-INS(25-54):4xHC-INS(57-110):2xZn2+:1xCa2+ [secretory granule lumen] [secretory granule lumen]: symbol species_9023156; Reactome R-HSA-9023156; CHEBI:29105; CHEBI:29108. Derived from a Reactome Complex. Here is Reactomes nested structure for this complex: (2x29105, 12xP01308, 29108). Reactome uses a nested structure for complexes, which cannot be fully represented in SBML Level 3 Version 1 core
- 6xInsulin:2xZn2+:Ca2+ (post actin network) [secretory granule lumen] [secretory granule lumen]: symbol species_9023192; Reactome R-HSA-9023192; CHEBI:29105; CHEBI:29108. Derived from a Reactome Complex. Here is Reactomes nested structure for this complex: (2x29105, 12xP01308, 29108). Reactome uses a nested structure for complexes, which cannot be fully represented in SBML Level 3 Version 1 core
- EXOC2 [plasma membrane] [plasma membrane]: symbol species_264887; Reactome R-HSA-264887; Reactome R-MMU-264887; Reactome R-RNO-264887; Reactome R-CFA-264887; Reactome R-BTA-264887; Reactome R-XTR-264887; Reactome R-GGA-264887; Reactome R-DME-264887. Derived from a Reactome EntityWithAccessionedSequence. This is a protein
- Exocyst Complex [plasma membrane] [plasma membrane]: symbol species_264974; Reactome R-HSA-264974; Reactome R-MMU-264974; Reactome R-RNO-264974; Reactome R-CFA-264974; Reactome R-BTA-264974; Reactome R-GGA-264974; Reactome R-DME-264974; Reactome R-CEL-264974. Derived from a Reactome Complex. Here is Reactomes nested structure for this complex: (Q9UPT5, Q96KP1, Q8IYI6, O00471, Q8TAG9, O60645, Q96A65, Q9NV70). Reactome uses a nested structure for complexes, which cannot be fully represented in SBML Level 3 Version 1 core
- EXOC5 [cytosol] [cytosol]: symbol species_265045; Reactome R-HSA-265045; Reactome R-MMU-265045; Reactome R-RNO-265045; Reactome R-CFA-265045; Reactome R-BTA-265045; Reactome R-XTR-265045; Reactome R-GGA-265045; Reactome R-DME-265045. Derived from a Reactome EntityWithAccessionedSequence. This is a protein
- 6xProinsulin:2xZn2+:1xCa2+ [Golgi lumen] [Golgi lumen]: symbol species_264908; Reactome R-HSA-264908; CHEBI:29105; CHEBI:29108; Reactome R-MMU-264908; Reactome R-RNO-264908; Reactome R-CFA-264908; Reactome R-BTA-264908; Reactome R-SSC-264908. Derived from a Reactome Complex. Here is Reactomes nested structure for this complex: (2x29105, 6xP01308, 29108). Reactome uses a nested structure for complexes, which cannot be fully represented in SBML Level 3 Version 1 core
- EXOC8 [plasma membrane] [plasma membrane]: symbol species_264948; Reactome R-HSA-264948; Reactome R-MMU-264948; Reactome R-RNO-264948; Reactome R-CFA-264948; Reactome R-BTA-264948; Reactome R-GGA-264948; Reactome R-DME-264948; Reactome R-CEL-264948. Derived from a Reactome EntityWithAccessionedSequence. This is a protein

Reactions
1. P4HB mediates disulfide bond formation in Proinsulin: HC53,56-P4HB [endoplasmic reticulum lumen] [endoplasmic reticulum lumen] + INS(25-110) [endoplasmic reticulum lumen] [endoplasmic reticulum lumen] => 6xHC-INS(25-110) [endoplasmic reticulum lumen] [endoplasmic reticulum lumen] + P4HB [endoplasmic reticulum lumen] [endoplasmic reticulum lumen]
   catalyst: HC53,56-P4HB [endoplasmic reticulum lumen] [endoplasmic reticulum lumen]
   Reactome R-HSA-264997, GO:0015035, PMID 25091901, PMID 31184304, PMID 21308844
   In vitro, P4HB (PDIA1) in its oxidized form (HC53,56-P4HB) mediates the correct folding of proinsulin with disulfide bond formation and is itself reduced to P4HB (Hudson et al. 2015; Winter et al. 2011). Studies of insulin processing in knockout mutant mice are consistent with this role for P4HB, while also suggesting that other disulfide isomerases, not annotated here, could play a role in this process in vivo (Jang et al. 2019).